An enzyme

Reaction
  L-2,4-diaminobutanoate + pyruvate = L-aspartate 4-semialdehyde + L-alanine

Reactions in KEGG
  L-2,4-Diaminobutanoate + Pyruvate <=> L-Aspartate 4-semialdehyde + L-Alanine (R02293)

Substrates
  L-2,4-diaminobutanoate; pyruvate

Products
  L-aspartate 4-semialdehyde; L-alanine

Name of this enzyme: diaminobutyrate---pyruvate transaminase
EC 2.6.1.46
Class: Transferases > Transferring nitrogenous groups > Transaminases
Systematic name: L-2,4-diaminobutanoate:pyruvate aminotransferase
Also called: diaminobutyrate-pyruvate aminotransferase; L-diaminobutyric acid transaminase

Comment
  A pyridoxal-phosphate protein.

History
  EC 2.6.1.46 created 1972

References
  Rao DR et al. A study of the metabolism of L-alpha gamma-diaminobutyric acid in a Xanthomonas species. Biochem J 114:107-15 (1969) PMID:4390206
